CHRM1 (Homo sapiens): relations recorded in Comparative Toxicogenomics Database
Pathway Commons computed the links between genes from records about chemicals. Many just mean that two genes share a chemical or a treatment in the cited papers.

CHRM1 changes the state of ALG2 [PMID 12456425, 18997320]; ALOX5 [PMID 7577949, 12456425]; ALPP [PMID 12456425, 16815919]; ANXA5 [PMID 11578147, 12456425, 16076491]; AOC1 [PMID 12072962, 12456425]; BID [PMID 12456425, 19284563]; CALM1 [PMID 12456425, 15381065, 15628869]; CAPN1 [PMID 12456425, 31398423]; CASR [PMID 12456425]; CDK5R1 [PMID 12456425, 18242949]; CP [PMID 12456425, 17242517]; F8 [PMID 11513607, 12456425]; GABBR1 [PMID 12456425, 15627515]; GABBR2 [PMID 12456425, 15627515]; GAST [PMID 9277405, 12456425]; IL1B [PMID 12456425, 21320518]; IL2 [PMID 12456425, 21320518]; ITGB1BP2 [PMID 12456425, 23184943]; ITIH1 [PMID 12456425, 16768462]; ITIH2 [PMID 12456425, 16768462]; MARCO [PMID 12456425, 18836211]; MGP [PMID 12456425, 18369157]; MMP2 [PMID 12456425, 22314268]; MMP9 [PMID 12456425, 22314268]; OCLN [PMID 11054866, 12456425].
CHRM1 changes the state of PCDH19 [PMID 12456425, 18469813]; PRL [PMID 6197504, 12456425]; PRLR [PMID 6197504, 12456425]; PTK2 [PMID 10640419, 11054866, 12456425, 29803841]; RYR1 [PMID 12456425, 15381065, 15628869]; S100A13 [PMID 12456425, 16766622]; S100A2 [PMID 12456425, 17239974]; S100A8 [PMID 12456425, 17050004]; S100A9 [PMID 12456425, 17050004]; SOD1 [PMID 12456425]; SUGT1 [PMID 12456425, 23184943]; TJP1 [PMID 11054866, 12456425]; TNFAIP6 [PMID 12456425, 16768462]; TNNC1 [PMID 12456425, 18212018]; UMOD [PMID 12456425, 35263610]; WNT5A [PMID 12456425, 24658506].
CHRM1 controls production of Ca ++ [PMID 12456425].
CHRM1 has its state changed by ACHE [PMID 9224827, 9495826, 10069518, 10101037, 10860942, 22240983 and 2 more]; ALB [PMID 9224827, 9495826, 10069518, 10101037, 10860942, 26902639 and 2 more]; BCHE [PMID 9224827, 9495826, 10069518, 10101037, 10860942, 23178380 and 1 more]; BDNF [PMID 9224827, 9495826, 10069518, 10101037, 10860942, 30102254 and 1 more]; CHD8 [PMID 9224827, 9495826, 10069518, 10101037, 10860942, 30102254 and 1 more]; MTHFR [PMID 9224827, 9495826, 10069518, 10101037, 10860942, 30102254]; PON1 [PMID 9224827, 9495826, 10069518, 10101037, 10860942, 21329748 and 4 more]; SLC22A3 [PMID 16263091, 16439611]; SLURP1 [PMID 9224827, 9495826, 10069518, 10101037, 10860942, 24365495 and 1 more].
CHRM1 is affected by (+)-pilocarpine [PMID 11527950, 15967574, 32234387]; 17beta-hydroxy-5alpha-androstan-3-one [PMID 17624924]; 2-[2,3-bis[2-(triethylammonio)ethoxy]phenoxy]ethyl-triethylammonium [PMID 9846649, 16439611]; 4-DAMP(1+) [PMID 11306684]; Atropine [PMID 16439611, 31830555]; Bardoxolone methyl [PMID 28790194]; Delta(9)-tetrahydrocannabinol; KT 5720 [PMID 10860942, 16439611]; KT 5823 [PMID 10860942]; N(alpha)-methyl-L-tryptophan [PMID 31054353]; Pipecuronium [PMID 9846649]; acetylcholine [PMID 11527950, 14534362, 31830555]; arsenite(3-) [PMID 23974009]; benzo[a]pyrene [PMID 27901495]; bethanechol; brucine [PMID 9224827, 9495826, 10069518, 10101037, 15294002, 16439611]; carbachol [PMID 8683117, 11527950, 18316702]; clozapine; cycloheximide [PMID 17624924]; endocannabinoid [PMID 30102254]; furtrethonium; ketamine [PMID 12456425]; methoctramine tetrahydrochloride [PMID 11306684]; methscopolamine [PMID 16439611]; olanzapine.
CHRM1 is affected by oxotremorine M; pancuronium [PMID 9846649]; paraoxon [PMID 21787676]; pirenzepine [PMID 9846649, 11306684]; rocuronium [PMID 9846649]; sodium arsenite [PMID 28589171]; staurosporine [PMID 10860942, 16439611]; tacrine [PMID 16439611]; taurolithocholic acid sulfate; tetrachloromethane [PMID 32234387]; tiotropium bromide; vecuronium bromide [PMID 9846649].